Relations of Homo sapiens NRG3 in Comparative Toxicogenomics Database, through Pathway Commons
Gene-to-gene relations here were derived automatically, often by joining two papers through a shared chemical. They need not mean that one gene acts on the other.

NRG3 has its expression controlled by NOG [PMID 27188386].
NRG3 is affected by 4,4'-sulfonyldiphenol [PMID 31601247]; Arsenic [PMID 24675094]; Arsenic Trioxide [PMID 20458559]; afimoxifene [PMID 21233418]; benzo[a]pyrene [PMID 27901495]; casticin [PMID 27862857]; coumarin [PMID 35688186]; dorsomorphin [PMID 27188386]; estrogen [PMID 21233418]; fulvestrant [PMID 31601247]; lead(0) [PMID 28903495]; methylmercury chloride [PMID 28001369]; nickel atom [PMID 25583101]; phenylmercury acetate [PMID 26272509, 27188386]; trichostatin A [PMID 24935251]; triclosan [PMID 30510588]; valproic acid [PMID 23179753, 24383497, 24935251, 25979313, 26272509, 27188386 and 1 more].